3-fluoro-4-hydroxybenzoate
organism not stated, Comparative Toxicogenomics Database, MeSH C042888

3-fluoro-4-hydroxybenzoate analog results in decreased activity of protein:
- KCNN3, KCNN4 (PMID 23516517)

Interactions in context:
- naphtho(1,2-d)thiazol-2-ylamine inhibits the reaction [3-fluoro-4-hydroxybenzoate analog results in decreased activity of KCNN3 protein] (PMID 23516517)
- naphtho(1,2-d)thiazol-2-ylamine inhibits the reaction [3-fluoro-4-hydroxybenzoate analog results in decreased activity of KCNN4 protein] (PMID 23516517)
